Regulator: KIF2B
Type: protein
Organism: Homo sapiens
Identifier: Q8N4N8
Protein name: Kinesin-like protein KIF2B

Targets:
KIF2B up-regulates Minus-end directed microtubule movement (phenotype) (indirect). PMID 19773780
KIF2B down-regulates Mitotic_checkpoint (phenotype) (indirect). PMID 22535524